Mir181a-1 (MGI:MGI:3629589)
Organism: Mus musculus
Type: Gene Ontology causal activity model

Annotated activities:
- Mir181a-1 acts causally upstream of or within sensory perception of sound [expression pattern: PMID 23646144]
- Mir181a-1 acts causally upstream of or within cellular response to leukemia inhibitory factor [expression pattern: PMID 20439489]
- Mir181a-1 acts causally upstream of or within long-term synaptic potentiation [expression pattern: PMID 25858512]
- Mir181a-1 acts causally upstream of or within cellular response to lipopolysaccharide [direct assay: PMID 18762567]